PTPRA
Type: protein
Organism: Homo sapiens
Identifier: P18433
Protein name: Receptor-type tyrosine-protein phosphatase alpha

Curated causal relations that act on it:
- PRKCD (Protein kinase C delta type) up-regulates the activity of PTPRA by phosphorylation at Ser189 (QAGSHSNsFRLSNGR), Ser213 (PLLARSPsTNRKYPP).
  Evidence (PMID 11676480; Homo sapiens, A-431 cell): In this process, PTPalpha Ser-180 and Ser-204 phosphorylation is critical for the induction of phosphatase activity, which is required for dephosphorylation of pp60(c-src). Taken together, we demonstrate the physical and functional association between PI 3-kinase, PKCdelta and PTPalpha in a signaling complex that mediates the antitumor activity of the somatostatin analogue TT-232.
- SRC (Proto-oncogene tyrosine-protein kinase Src) up-regulates the activity of PTPRA by phosphorylation at Tyr798 (YIDAFSDyANFK).
  Evidence (PMID 7518772; Homo sapiens; The effect has been demonstrated using P18433-2): Transient overexpression of c-src together with rptp alpha in human embryonic kidney 293 cells increased phosphorylation of tyr789, suggesting that c-src may phosphorylate rptp alpha in vivo.
- PTPRA (Receptor-type tyrosine-protein phosphatase alpha) down-regulates the activity of PTPRA by dephosphorylation at Tyr798 (YIDAFSDyANFK).
  Evidence (PMID 7518772; Homo sapiens): Transient overexpression of c-Src together with RPTP alpha in human embryonic kidney 293 cells increased phosphorylation of Tyr789, suggesting that c-Src may phosphorylate RPTP alpha in vivo. RPTP alpha had autodephosphorylation activity in vitro. When expressed in 293 cells the level of Tyr789 phosphorylation was higher in a non-functional mutant of RPTP alpha than in wild type RPTP alpha, indicating that RPTP alpha may have autodephosphorylation activity in vivo as well. We show that RPTP alpha, but not a mutant of RPTP alpha with a Tyr-->Phe mutation at position 789, bound to GRB2 in vitro.
- MARCHF9 (E3 ubiquitin-protein ligase MARCHF9) destabilizes PTPRA by ubiquitination.
  Evidence (PMID 19457934; Homo sapiens, B-lymphocyte cell line): MARCH9, a member of the RING-CH family of transmembrane E3 ubiquitin ligases, down-regulates CD4, major histocompatibility complex-I (MHC), and ICAM-1 in lymphoid cells. To identify novel MARCH9 substrates, we used high throughput flow cytometry and quantitative mass spectrometry by stable isotope labeling by amino acids in cell culture (SILAC) to determine the differential expression of plasma membrane proteins in a MARCH9-expressing B cell line. This combined approach identified 13 potential new MARCH9 targets.